Organism: Homo sapiens

Complexes listed under this subunit:
DNA polymerase gamma: [this subunit], POLG2 x2 [ComplexPortal, KEGG-MEDICUS, PDB, SIGNOR, hu.MAP, hu.MAP2, hu.MAP3; PMID 16464011, 14755292, 19837034; PDB:5c51, PDB:9ggf, PDB:4ztu, PDB:4ztz, PDB:8g5j, PDB:9ggc, PDB:9gge, PDB:8udl]

Subunit: POLG